# The Interleukin Receptor (ILR) Family (TC 8.A.152)

Transporter Classification Database family. Class 8: Accessory Factors Involved in Transport; subclass 8.A: Auxiliary transport proteins.

The Interleukin Receptor (ILR) Family

IL2R is the receptor for interleukin-2. This beta subunit is involved in receptor mediated endocytosis and transduces the mitogenic signals of IL2. Interleukin-2 is one of the critical cytokines that controls the proliferation and differentiation of cells of the immune system. Gesbert et al. 1998 reviewed the knowledge on the intracellular signaling events that convert the initial interaction of IL-2 with its receptor into pathways leading to various biological functions. A first step in IL-2 signaling is the activation of several protein tyrosine kinases that phosphorylate an array of intracellular substrates including the receptor complex. Phosphorylated tyrosine residues within the receptor then serve as docking sites for multimolecular signaling complexes that initiate three major pathways: the Jak-STAT pathway controlling gene transcription, the Ras-MAPK pathway leading to cell proliferation and gene transcription, and the PI3-kinase pathway involved in antiapoptotic signaling and organization of the cytoskeleton (Gesbert et al. 1998). Signaling through the interleukin-4 and interleukin-13 receptor complex regulates cholangiocyte TMEM16A (1.A.17.1.1) expression and biliary secretion (Dutta et al. 2020).

The receptor for interleukin-4 (IL4) and interleukin-13 (IL13), of 825 aas and 2 TMSs, one N-terminal and one about 30% from the N-terminus, and 427 aas and 2 TMSs, one N-terminal and one C-terminal, respectively. Signaling through the interleukin-4/interleukin-13 receptor complexes regulates cholangiocyte TMEM16A (TC# 1.A.17.1.1) expression and biliary secretion (Dutta et al. 2020). The IL4/IL13 responses are involved in regulating IgE production, and chemokine and mucus production at sites of allergic inflammation. In certain cell types, it can signal through activation of insulin receptor substrates, IRS1/IRS2 (Keegan et al. 1994).